Possible Drosophila melanogaster genes, matched automatically to the figure's text: slo, Slob, pi, Akt, InR

Caption: SLOB, through inhibitory modulation of SLO, influences dILP release from mNSCs and gene expression of to and dilp3. Slob null flies have elevated SLO activity, resulting in opposite effects on IIS and gene expression. Arrows denote positive regulation, while blunted lines denote negative regulation. Dotted lines denote relationships that are still unclear. See text for further details.
Paper: SLOB, a SLOWPOKE Channel Binding Protein, Regulates Insulin Pathway Signaling and Metabolism in Drosophila . Amanda L. Sheldon, et al. PLoS One. 2011;6(8):e23343. PMC3151297, F8
Pathway figure: SLOB, a SLOWPOKE Channel Binding Protein, Regulates Insulin Pathway Signaling and Metabolism in Drosophila
